Organism: Pseudomonas aeruginosa PAO1
Location: Cytoplasmic
Specific function: N-acetyltransferase activity

Protein: probable acetyltransferase (PA4026)